A compound

[Properties]
  Formula: C24H32O10
  Exact mass: 480.1995
  Mol weight: 480.50

[Classification]
  Lipids > FA  Fatty acyls > FA07 Fatty esters > FA0701 Wax monoesters

Name of this compound: Acevaltrate
KEGG compound C16752

[Cross-references]
  CAS: 25161-41-5
  PubChem: 96023276
  LIPIDMAPS: LMFA07010774
  KNApSAcK: C00010724
  NIKKAJI: J236.070E
